MNXR150667: 9beta-pimara-7,15-diene oxidase

Reaction: 9beta-pimara-7,15-diene (MNXM1807) + 3 a reduced flavin (MNXM728238) + 3 O2 (MNXM735438) = 9beta-pimara-7,15-dien-19-oate (MNXM2960) + 3 an oxidized flavin (MNXM729100) + 4 H2O (WATER)
Not balanced or not checked.
EC numbers: 1.14.14.111 (9beta-pimara-7,15-diene oxidase)

The same reaction in each source database:
- MetaCyc RXN-12883: (-)-9beta-pimara-7,15-diene + 3 dioxygen + 3 a reduced [NADPH-hemoprotein reductase] => (-)-9beta-pimara-7,15-dien-19-oate + 3 an oxidized [NADPH-hemoprotein reductase] + 4 H2O + H+
